A KEGG ortholog group

[Pathways]
- Autophagy - yeast (map04138)

[Functional classification]
- KEGG Orthology (KO) > Brite Hierarchies > Protein families: metabolism > Protein kinases
- Enzymes > 2. Transferases > 2.7  Transferring phosphorus-containing groups > 2.7.11  Protein-serine/threonine kinases > 2.7.11.1  non-specific serine/threonine protein kinase
- Protein kinases > Serine/threonine kinases: Other > Other

This ortholog is serine/threonine-protein kinase TOS3.
KEGG ortholog K21158
Symbol: TOS3
EC: 2.7.11.1

[Genes in model organisms]
- Saccharomyces cerevisiae (budding yeast): TOS3

[Cross-references]
- COG: COG0515

[References]
- Kim MD et al. Role of Tos3, a Snf1 protein kinase kinase, during growth of Saccharomyces cerevisiae on nonfermentable carbon sources. Eukaryot Cell 4:861-6 (2005) doi:10.1128/EC.4.5.861-866.2005
